Acetylcholine synthesis
Bos taurus pathway, WikiPathways WP1034
This pathway was inferred from Homo sapiens pathway WP528 with a 100.0% conversion rate.
Classified as: acetylcholine metabolic pathway

Acetylcholine is an important neurotransmitter. It can be rapidly released in the synaptic cleft upon activation of the neuron. In the synaptic cleft the compound is degraded rapidly into choline and acetate, this is essential for proper neuronal functioning. Choline and Acetate are taken up into the cytosol and recycled for the next activation.

Steps of the pathway (the order is not curated; it follows the arrows of the diagram):
1. Pyruvate from Glycolysis leads to Acetyl CoA (catalysed by (PDHA2, PDHA1))
2. Acetate leads to Acetyl CoA
3. Phosphatidylethanolamine leads to Phosphatidylcholine (catalysed by PEMT)
4. Phosphatidylcholine leads to Glycerophosphocholine
5. Glycerophosphocholine leads to Choline
6. Choline leads to Phosphorylcholine (catalysed by CHKA)
7. Choline leads to Acetylcholine (also taking part, side not shown in the drawing: Acetyl CoA; catalysed by CHAT)
8. Phosphorylcholine leads to Cytidine diphosphate choline (catalysed by PCYT1A)
9. Phosphorylcholine leads to Choline
10. Cytidine diphosphate choline leads to Phosphatidylethanolamine
11. Acetylcholine -- Choline (also taking part, side not shown in the drawing: Acetate; catalysed by ACHE)
12. Choline leads to Choline

Gene products (7): PCYT1A, PDHA2, ACHE, PDHA1, PEMT, CHKA, CHAT

Small molecules: Cytidine diphosphate choline (HMDB0001413), Phosphatidylethanolamine (HMDB0060501), Phosphorylcholine (HMDB0001565), Acetylcholine (CAS 51-84-3), Choline (CAS 62-49-7), Glycerophosphocholine (CAS 28319-77-9), Phosphatidylcholine (HMDB0000564), Pyruvate from Glycolysis (HMDB0000243), Acetyl CoA (CAS 72-89-9), Acetate (CAS 64-19-7)

References:
- Blusztajn JK et al. (1983) Choline and cholinergic neurons. Science. PMID 6867732
- Szutowicz A et al. (2013) Acetyl-CoA the key factor for survival or death of cholinergic neurons in course of neurodegenerative diseases. Neurochem Res. PMID 23677775
- Angelini C et al. (2004) Acetylcholine synthesis and possible functions during sea urchin development. Eur J Histochem. PMID 15590413